Reaction: UDP + R1 glucosyl glucosyl glucosyl inner core oligosaccharide lipid A with laurate = UDP-alpha-D-glucose + R1 glucosyl glucosyl inner core oligosaccharide lipid A with laurate
Not balanced or not checked.

The same reaction in each source database:
- BiGG: H+ + UDP C9H11N2O12P2 + R1 glucosyl glucosyl glucosyl inner core oligosaccharide lipid A with laurate C147H236N2O78P4 = UDPglucose + R1 glucosyl glucosyl inner core oligosaccharide lipid A with laurate C141H226N2O73P4

Names: glucosyltransferase II LPS R1 core synthesis

Source identifiers: BiGG GLCR1TRB2
MetaNetX MNXR157768
